MNXR143692: UDP-alpha-D-glucose:2-deoxystreptamine 4-O-alpha-D-glucosyltransferase

Reaction: UDP (MNXM1102128) + H(+) (MNXM1) + 2'-deamino-2'-hydroxyparomamine (MNXM97097) = UDP-alpha-D-glucose (MNXM1364019) + 2-deoxystreptamine (MNXM6702)
Mass and charge balanced.
Compounds:
- UDP (MNXM1102128; chebi:58223), C9H11N2O12P2, charge -3, SMILES O=C1C=CN([C@@H]2O[C@H](COP(=O)([O-])OP(=O)([O-])[O-])[C@@H](O)[C@H]2O)C(=O)N1
- H(+) (MNXM1; mnx:PROTON), H, charge 1, SMILES [H+]
- 2'-deamino-2'-hydroxyparomamine (MNXM97097; chebi:65071), C12H26N2O8, charge 2, SMILES [NH3+][C@@H]1C[C@H]([NH3+])[C@@H](O[C@H]2O[C@H](CO)[C@@H](O)[C@H](O)[C@H]2O)[C@H](O)[C@H]1O
- UDP-alpha-D-glucose (MNXM1364019; chebi:58885), C15H22N2O17P2, charge -2, SMILES O=C1C=CN([C@@H]2O[C@H](COP(=O)([O-])OP(=O)([O-])O[C@H]3O[C@H](CO)[C@@H](O)[C@H](O)[C@H]3O)[C@@H](O)[C@H]2O)C(=O)N1
- 2-deoxystreptamine (MNXM6702; chebi:65069), C6H16N2O3, charge 2, SMILES [NH3+][C@@H]1C[C@H]([NH3+])[C@@H](O)[C@H](O)[C@H]1O
EC numbers: 2.4.1.-; 2.4.1.284 (2-deoxystreptamine glucosyltransferase)

The same reaction in each source database:
- KEGG R10096 (UDP-alpha-D-glucose:2-deoxystreptamine 4-O-alpha-D-glucosyltransferase): UDP-glucose + 2-Deoxystreptamine <=> UDP + 2'-Deamino-2'-hydroxyparomamine
- MetaCyc RXN-13121: UDP-alpha-D-glucose + 2-deoxystreptamine => 2'-deamino-2'-hydroxyparomamine + UDP + H+
- Rhea 34063: 2-deoxystreptamine + UDP-alpha-D-glucose = 2'-deamino-2'-hydroxyparomamine + UDP + H(+)
- ModelSEED rxn23402 (2-deoxystreptamine glucosyltransferase; RXN-13121.c; UDP-alpha-D-glucose:2-deoxystreptamine 4-O-alpha-D-glucosyltransferase): UDP-glucose + 2-Deoxystreptamine = UDP + 2'-deamino-2'-hydroxyparomamine
